Caption: (A) Scheme: putative mechanism(s) of signal transduction of cardiac H2-histamine receptors stimulated by histamine and antagonized by cimetidine. H2-histamine receptors (H2R) can activate adenylyl cyclases (AC) via stimulatory GTP binding proteins (Gs), which would enhance the 3′, 5′-cyclic adenosine-phosphate (cAMP)-levels in central compartments of the cardiomyocyte. This cAMP can activate cAMP-dependent protein kinase (PKA), which would increase the phosphorylation state and thereby, the activity of several regulatory proteins in the cardiomyocyte. For instance, PKA-stimulated phosphorylation increases the current through the L-type Ca2+ channel (LTCC) and/or the release of Ca2+ from the sarcoplasmic reticulum (SR) via the cardiac ryanodine receptor (RYR). This process is thought to initiate cardiac contraction. In diastole, Ca2+ is pumped via the SR-Ca2+-ATPase (SERCA) from the cytosol into the SR. Activity of SERCA is increased when PKA phosphorylates phospholamban (PLB). PKA also phosphorylates the inhibitory subunit of troponin (TnI). The phosphorylation of TnI reduces the sensitivity of the myofilaments for Ca2+ and thus the muscle will relax faster in diastole. The latter effect might also follow from inhibition of PP2A (a serine/threonine phosphatase: PP) activity by MAP kinases (mitogen activated protein kinases) and subsequent increased phosphorylation state and thus activation of I-1 (a specific inhibitory protein of PP1 [serine threonine protein phosphatase 1]), which will lead to decreased activity of PP1. PKA can also phosphorylate and thus activate the cAMP-dependent transcription factor (CREB). Alternatively (sometimes called the non-canonical pathway) the phosphorylation state and thus the activity of ERK1/2, JNK (c-jun N terminal kinase), p38 (p38 mitogen activated protein kinase) could be enhanced by pathways acting via arrestins. In the human heart, via H2-histamine receptor, cAMP-content is increased, PKA is activated, phospholamban and troponin I phosphorylation is enhanced and the open probability of the LTCC is augmented. (B) Scheme: putative mechanism(s) of signal transduction of cardiac H1-histamine-receptors, stimulated after endogenous agonist binding (histamine) on the receptor which can be abrogated by an exogenous antagonist like mepyramine. Three putative pathways are indicated with Arabic numbers. H1-histamine receptors (H1R) via (labeled 1 in the scheme) the α-subunits of the inhibitory GTP-binding proteins (Giα) can inhibit the activity of adenylyl cyclases (AC) which would reduce the 3′-5′cyclic adenosine-phosphate (cAMP)-levels in central compartments of the cardiomyocyte and thus diminish the activity of cAMP-dependent protein kinases (PKA), which eventually leads to a decline in the phosphorylation state of regulatory proteins in the cell. Alternatively (labeled 2 in the scheme) the activity of phospholipase A2 (PLA2) might be increased leading to formation of arachidonic acid (AA) and finally activation of protein kinase C (PKC) leading to protein phosphorylation and hence increased force generation. Lastly (labeled 3 in the scheme), H1-histamine-receptors may via GTP binding proteins called Gq or G11 activate phospholipase C (PLC). This would increase the level of diacylglycerol (=DAG) in the cells and thus elevate the activity of PKC. In addition, PLC leads to the formation of inositol trisphosphate (IP3), which can release Ca2+ from storage sites like the sarcoplasmic reticulum (SR), where it binds to calsequestrin (CSQ) is taken up by SR-Ca2+ATPAse (SERCA) which is activated when phospholamban (PLB) is phosphorylated by PKA or CaMKII. Ryanodine receptor upon their phosphorylation release Ca2+ from the SR which then contributes to force generation. An elevation of cytosolic Ca2+ is expected to bind to calmodulin and this can activate a kinase (CaMKII). This kinase can phosphorylate and activate nitric oxide (NO) synthase (NOS). This activation would lead to the enhanced formation of NO which stimulates guanylyl cyclase (GC) thus increases 3′-5′cyclic guanosine-phosphate (cGMP) levels. Elevated cGMP can reduce the activity of phosphodiesterase III (PDE III) or enhance the activity of phosphodiesterase II (PDE II). This would elevate or reduce cAMP, respectively, which would activate or inhibit PKA and eventually increase or decrease force generation. In the human heart, H1-histamine receptor stimulation increases cGMP- and cAMP-levels, activate PKA and increase force of contraction (). In contrast, others reported a decrease of force, at least in some patients after H1-histamine receptor stimulation (; ).
Paper: The Roles of Cardiovascular H2-Histamine Receptors Under Normal and Pathophysiological Conditions. Joachim Neumann, et al. Front Pharmacol. 2021;12:732842. PMC8720924, F1
Pathway figure: Roles of Cardiovascular H2-Histamine Receptors Under Normal and Pathophysiological Conditions
